MNXR120322: reaction in the MetaNetX namespace

Reaction: Dehydrofusaric acid (MNXM148684) = Fusaric acid (MNXM54068)
Not balanced or not checked.
Compounds:
- Dehydrofusaric acid (MNXM148684; chebi:197644), C10H11NO2, charge 0, SMILES C=CCCC1=CN=C(C(=O)O)C=C1
- Fusaric acid (MNXM54068; chebi:5199), C10H13NO2, charge 0, SMILES CCCCC1=CC=C(C(=O)O)N=C1

The same reaction in each source database:
- MetaCyc RXN-16720: fusarate => 9,10-dehydrofusarate
- ModelSEED rxn42438: Fusaric acid = 2 H+ + 9,10-dehydrofusarate
